LPS lipid A biosynthesis in Bradyrhizobium sp. (strain BTAi1 / ATCC BAA-1182)

Class: Bacterial outer membrane biogenesis

Member: UDP-3-O-acylglucosamine N-acyltransferase, gene lpxD (BBta_4508), UniProt A5EK46, EC 2.3.1.191
  a UDP-3-O-[(3R)-3-hydroxyacyl]-alpha-D-glucosamine + a (3R)-hydroxyacyl-[ACP] = a UDP-2-N,3-O-bis[(3R)-3-hydroxyacyl]-alpha-D-glucosamine + holo-[ACP] + H(+) [RHEA:53836]
  Evidence for the pathway: by sequence model
